MNXR203290: reaction in the MetaNetX namespace

Reaction: acetyl-CoA + dideacetyl astellolide B = 14-deacetyl astellolide B + CoA
Mass and charge balanced.

The same reaction in each source database:
- Rhea 81079: dideacetyl astellolide B + acetyl-CoA = 14-deacetyl astellolide B + CoA
